GTR1, GTR2 and IML1 are involved in the oxidative stress response
Organism: Saccharomyces cerevisiae S288C
Type: Gene Ontology causal activity model
Gene products: GTR1, GTR2, IML1

Activities:
1. activity of GTR1 [mutant phenotype: PMID 35158208]
   is causally upstream of or within cellular response to oxidative stress [mutant phenotype: PMID 35158208]
2. activity of GTR2 [mutant phenotype: PMID 35158208]
   is causally upstream of or within cellular response to oxidative stress [mutant phenotype: PMID 35158208]
3. activity of IML1 [mutant phenotype: PMID 35158208]
   is causally upstream of or within cellular response to oxidative stress [mutant phenotype: PMID 35158208]